Organism: Bacillales
Source: RegPrecise 3
Regulator type: Transcription factor
Regulation mode: repressor
Genomes: Bacillus clausii KSM-K16 (2 genes); Oceanobacillus iheyensis HTE831 (2 genes); Bacillus subtilis subsp. subtilis str. 168 (3 genes); Bacillus cereus ATCC 14579 (3 genes); Geobacillus kaustophilus HTA426 (5 genes); Bacillus licheniformis DSM 13 (2 genes); Bacillus pumilus SAFR-032 (1 genes); Paenibacillus sp. JDR-2 (2 genes); Bacillus amyloliquefaciens FZB42 (3 genes); Anoxybacillus flavithermus WK1 (2 genes)
Most common sites: AATATGAACATATAATCATATA, AATATGAGCATATGATCATATT, TATATGAACACATGCTCATATA, TATATGAGTATATGCTCATATA, TATATGAACAAATATTCATACG, TATATGAatgatTGtTCATATg

Regulated gene orthologs, most conserved first:
- czcD (Cation diffusion facilitator family transporter): 8 of 10 genomes (ABC3389, OB1399, BSU26650, BC0596, GK1407, BLi03452, Pjdr2_0376, RBAM_005600)
- czrA (Transcriptional repressor of multiple metal-sensing, ArsR family): 5 of 10 genomes (ABC3390, OB1400, BC0595, GK1406, Aflv_1335)
- cadA (Cadmium-transporting ATPase (EC 3.6.3.3)): 5 of 10 genomes (BSU33490, BLi03539, BPUM_3010, Pjdr2_1130, Aflv_1336)
- czcO (CzcD accessory protein (oxidoreductase)): 4 of 10 genomes (BSU26640, BC3447, GK0582, RBAM_005610)

Regulog: CzrA - Bacillales
Biological process: Zinc resistance; Nickel resistance; Copper resistance; Cobalt resistance; Cadmium resistance
Effector: Zinc ion, (Zn2+); Silver ion, (Ag+); Nickel ion, (Ni2+); Copper ion, (Cu2+); Cobalt ion, (Co2+); Cadmium, ion (Cd2+)
Regulator family: ArsR
